Regulon: glmS regulon
Organism: Bacillus halodurans C-125
Source: RegPrecise 3
Regulator type: RNA regulatory element
Size: 1 genes in 1 operons
Method: comparative genomics reconstruction; positions are relative to the first gene's start codon
Biological process: Amino sugar metabolism
Effector: Glucosamine-6-phosphate
Regulator family: RF00234
Regulog: glmS - Bacillales

Regulated operons:
- glmS. Element: TGACAGTTGAAGCGC... at -241 (score 125.8). Genes: glmS (BH0268): Glucosamine--fructose-6-phosphate aminotransferase [isomerizing] (EC 2.6.1.16).
